Organism: Mus musculus
Source: CORUM 5.0

Subunits:
1. Pparg
2. Ppargc1a
3. Rxra

Complex: Pparg-Ppargc1a-Rxra complex